Regulon: ZntR regulon
Species: Vibrio cholerae O1 biovar eltor str. N16961
Database: RegPrecise 3
Biological process: Zinc resistance
Effector: Zinc ion, (Zn2+)
Regulator family: MerR
Regulator locus tag: VC0277
Regulog: ZntR - Vibrionales
Regulator type: Transcription factor
Regulation mode: activator
Size: 1 genes in 1 operons
Method: comparative genomics reconstruction; positions are relative to the first gene's start codon

Regulated operons:
Operon zntA
  Site: ACCTTGAAGTTGACTCCAAGGT at -59 (score 6.8)
  zntA (VC1033): Lead, cadmium, zinc and mercury transporting ATPase (EC 3.6.3.3) (EC 3.6.3.5)
